Nitric Oxide Donors
Rattus norvegicus, Comparative Toxicogenomics Database, MeSH D020030

Nitric Oxide Donors results in increased expression of mRNA:
- Avp, Crh, Crhr1, Nr4a1 (PMID 10460269)

Nitric Oxide Donors results in decreased expression of mRNA:
- Sftpa1, Sftpb, Sftpc (PMID 15640287)

Nitric Oxide Donors results in decreased expression of protein:
- Mapk1, Mapk3 (PMID 15640287)

Nitric Oxide Donors results in decreased activity of protein:
- Ache (PMID 19053746)

Nitric Oxide Donors results in increased secretion of protein:
- Edn1 (PMID 15640287)

Nitric Oxide Donors results in increased secretion of protein alternative form:
- Pomc (PMID 10460269)

Nitric Oxide Donors results in increased activity of protein:
- Ptpn12 (PMID 12714323)

Interactions in context:
- Nitric Oxide Donors promotes the reaction [PTPN12 protein results in decreased phosphorylation of BCAR1 protein] (PMID 12714323)
- [Nitric Oxide Donors results in increased abundance of Prostaglandins] which results in increased secretion of CALCA protein (PMID 8581270)
- 1H-(1,2,3)oxadiazolo(4,4-a)quinoxalin-1-one inhibits the reaction [Nitric Oxide Donors results in decreased activity of CASP3 protein] (PMID 9388267)
- Dithiothreitol inhibits the reaction [1H-(1,2,3)oxadiazolo(4,4-a)quinoxalin-1-one inhibits the reaction [[Nitric Oxide Donors results in increased abundance of Nitric Oxide] which results in decreased activity of CASP3 protein]] (PMID 9388267)
- [Nitric Oxide Donors results in increased abundance of Nitric Oxide] which results in decreased activity of CASP3 protein (PMID 9388267)
- CRH protein affects the reaction [Nitric Oxide Donors results in increased secretion of POMC protein alternative form] (PMID 10460269)
- Nitric Oxide Donors inhibits the reaction [EDN1 protein results in increased phosphorylation of MAPK1 protein] (PMID 16389725)
- Nitric Oxide Donors inhibits the reaction [EDN1 protein results in increased phosphorylation of MAPK3 protein] (PMID 16389725)
- Bosentan inhibits the reaction [Nitric Oxide Donors results in decreased expression of SFTPA1 mRNA] (PMID 15640287)
- PD 156707 inhibits the reaction [Nitric Oxide Donors results in decreased expression of SFTPA1 mRNA] (PMID 15640287)
- Bosentan inhibits the reaction [Nitric Oxide Donors results in decreased expression of SFTPB mRNA] (PMID 15640287)
- PD 156707 inhibits the reaction [Nitric Oxide Donors results in decreased expression of SFTPB mRNA] (PMID 15640287)
- Bosentan inhibits the reaction [Nitric Oxide Donors results in decreased expression of SFTPC mRNA] (PMID 15640287)
- PD 156707 inhibits the reaction [Nitric Oxide Donors results in decreased expression of SFTPC mRNA] (PMID 15640287)
